darifenacin
Homo sapiens, Comparative Toxicogenomics Database, MeSH C101207

Darifenacin results in decreased activity of protein:
- KCNH2 (PMID 28551711)

Interactions in context:
- darifenacin binds to and results in decreased activity of CHRM2 protein (PMID 15140916)
- darifenacin binds to and results in decreased activity of CHRM3 protein (PMID 15140916)
